aldh7a1 (ZFIN:ZDB-GENE-030131-6129)
GO-CAM causal activity model. Organism: Danio rerio.

Annotated activities:
- aldh7a1 acts causally upstream of or within pectoral fin development [mutant phenotype: PMID 25004007]
- aldh7a1 acts causally upstream of or within camera-type eye development [genetic interaction: PMID 25004007]
- aldh7a1 acts causally upstream of or within cartilage development [mutant phenotype: PMID 25004007]